MNXR133593: phosphoinositide 5-phosphatase

Reaction: Inositol 1,2,4,6-tetrakisphosphate (MNXM167998) + phosphate (MNXM9) = 1D-myo-inositol 1,2,4,5,6-pentakisphosphate (MNXM730292) + H2O (WATER)
Not balanced or not checked.
Compounds:
- Inositol 1,2,4,6-tetrakisphosphate (MNXM167998; sabiorkM:23066)
- phosphate (MNXM9; chebi:43474), HO4P, charge -2, SMILES [H]OP(=O)([O-])[O-]
- 1D-myo-inositol 1,2,4,5,6-pentakisphosphate (MNXM730292; chebi:57798), C6H7O21P5, charge -10, SMILES O=P([O-])([O-])O[C@@H]1[C@@H](OP(=O)([O-])[O-])[C@H](OP(=O)([O-])[O-])[C@@H](O)[C@@H](OP(=O)([O-])[O-])[C@H]1OP(=O)([O-])[O-]
- H2O (WATER; mnx:WATER), H2O, charge 0, SMILES [H]O[H]
EC numbers: 3.1.3.36 (phosphoinositide 5-phosphatase)

The same reaction in each source database:
- SABIO-RK 7971: H2O + D-myo-Inositol 1,2,4,5,6-pentakisphosphate = Phosphate + Inositol 1,2,4,6-tetrakisphosphate
